An enzyme

Reaction
- 2-dehydro-3-deoxy-L-galactonate + NAD+ = 3-deoxy-D-glycero-2,5-hexodiulosonate + NADH + H+

Reactions in KEGG
- 2-Dehydro-3-deoxy-L-galactonate + NAD+ <=> (4S)-4,6-Dihydroxy-2,5-dioxohexanoate + NADH + H+ (R11035)

Substrates
- 2-dehydro-3-deoxy-L-galactonate; NAD+

Products
- 3-deoxy-D-glycero-2,5-hexodiulosonate; NADH; H+

Name of this enzyme: 2-dehydro-3-deoxy-L-galactonate 5-dehydrogenase
EC 1.1.1.389
Class: Oxidoreductases > Acting on the CH-OH group of donors > With NAD+ or NADP+ as acceptor
Systematic name: 2-dehydro-3-deoxy-L-galactonate:NAD+ 5-oxidoreductase

Comment
- The enzyme, characterized from agarose-degrading bacteria, is involved in a degradation pathway for 3,6-anhydro-alpha-L-galactopyranose, a major component of the polysaccharides of red macroalgae.

Orthologs
- 2-dehydro-3-deoxy-L-galactonate 5-dehydrogenase (K28749)

History
- EC 1.1.1.389 created 2015

References
- Lee et al. Metabolic pathway of 3,6-anhydro-L-galactose in agar-degrading microorganisms. Biotechnol Bioprocess Eng 19:866-878 (2014)
